Relations of Homo sapiens HOXD8 in Comparative Toxicogenomics Database, through Pathway Commons
Pathway Commons computed the links between genes from records about chemicals. Many just mean that two genes share a chemical or a treatment in the cited papers.

HOXD8 has its expression controlled by BMP4 [PMID 34480604]; EGF [PMID 34480604]; FGF1 [PMID 34480604]; FGF9 [PMID 34480604]; HGF [PMID 34480604]; INHBA [PMID 34480604]; WNT3A [PMID 34480604].
HOXD8 is affected by Aflatoxin B2 alpha [PMID 30157460]; CHIR 99021 [PMID 34480604]; L-ascorbic acid [PMID 34480604]; L-ascorbic acid 2-phosphate [PMID 34480604]; XAV939 [PMID 34480604]; aflatoxin B1 [PMID 27153756]; amosite asbestos [PMID 29626692]; arotinoid acid [PMID 34480604]; benzo[a]pyrene [PMID 27901495]; copper(II) sulfate [PMID 19549813]; cortisol [PMID 34480604]; crocidolite asbestos [PMID 29626692]; fonofos [PMID 22847954]; parathion [PMID 22847954]; perfluorononanoic acid [PMID 25812627]; perfluorooctane-1-sulfonic acid [PMID 25812627]; silicon dioxide [PMID 25895662]; sodium arsenite [PMID 28589171]; temozolomide [PMID 31758290]; terbufos [PMID 22847954]; triclosan [PMID 30510588]; valproic acid [PMID 29154799].